Biomarker-guided acute kidney injury (AKI) treatment using supramolecular ertiprotafib assemblies (SENs)
PMC13200497
